Candidate Homo sapiens genes, from OCR of the figure and alias matching: RAD50, BRCA1, CHEK2, PALB2, BRCA2, MSH2, MSH6, MLH1, PMS2, EXO1, LIG1

Caption: DNA repair pathway in the prostate epithelium involving hereditary prostate cancer (HPCa) related genes: mismatch repair or MMR (A); homologous recombination or HR (B). See text for detailed description. mutS homolog 2 (MSH2); mutS homolog 6 (MSH6); mutL homolog 1 (MLH1); PMS1 homolog 2 (PMS2); Exonuclease 1 (EXO1); δ polymerase (POLD1); DNA ligase I (LIG1); Meiotic recombination 11 (MRE11); Double strand break repair protein (RAD50); Nijmegen disruption syndrome proteins (NBS1); Replication protein A (RPA); ATM serine/threonine kinase (ATM); Breast cancer type1 (BRCA1); Checkpoint kinase 2 (CHEK2); RAD51 recombinase (RAD51); Breast cancer type2 (BRCA2); Partner and localizer of BRCA2 (PALB2).
Paper: Hereditary Prostate Cancer: Genes Related, Target Therapy and Prevention. Maria Teresa Vietri, et al. Int J Mol Sci. 2021 Apr;22(7):3753. PMC8038462, F2
Pathway figure: DNA repair pathway in the prostate epithelium involving hereditary prostate cancer (HPCa) related genes: mismatch repair or MMR (A); homologous recombination or HR (B)
